Organism: Psychromonadaceae/Aeromonadales
Source: RegPrecise 3
Regulator type: Transcription factor
Genomes: Aeromonas hydrophila subsp. hydrophila ATCC 7966 (2 genes); Tolumonas auensis DSM 9187 (2 genes)
Most common sites: CATTGTATC-(0)-GATACAATG, TATTGTCAC-(1)-ATGACAATT, AATTGTCAT-(1)-GTGACAATA, AATTGTATC-(0)-GATACAATT

Regulated gene orthologs, most conserved first:
- AHA_3592 (Transcriptional regulator, GntR family domain / Aspartate aminotransferase (EC 2.6.1.1)): 2 of 2 genomes (AHA_3592, Tola_2750)
- PF01810 (Transporter, LysE family): 2 of 2 genomes (AHA_3591, Tola_2749)

Regulog: Tola_2750 - Psychromonadaceae/Aeromonadales
Biological process: Metabolite transport
Regulator family: GntR/MocR
